Organism: Pseudomonas aeruginosa PAO1
Location: Cytoplasmic
General function: metabolic process, oxidation-reduction process
Specific function: oxidoreductase activity, oxidoreductase activity, acting on the aldehyde or oxo group of donors, NAD or NADP as acceptor

Gene Ontology
Function: oxidoreductase activity; oxidoreductase activity, acting on the aldehyde or oxo group of donors, NAD or NADP as acceptor
Process: metabolic process; oxidation-reduction process

Protein: probable glyceraldehyde-3-phosphate dehydrogenase triosephosphate dehydrogenase (PA2323); also called gapN; gapB